palbociclib
Rattus norvegicus, Comparative Toxicogenomics Database, MeSH C500026

Effects on cell and tissue processes:
- palbociclib results in decreased ATP biosynthetic process, in Hepatocytes, Cells, Cultured (PMID 29655783)
- palbociclib results in decreased seminiferous tubule development, in Testis, Seminiferous Tubules (PMID 31362042)
- palbociclib results in decreased spermatid development, in Testis (PMID 31362042)
- palbociclib results in decreased spermatid development, in Epididymis (PMID 31362042)
- palbociclib results in decreased sperm motility (PMID 31362042)
